MNXR196463: 3-hydroxycyclohexanone dehydrogenase

Reaction: cyclohexane-1,3-dione + a reduced two electron carrier = 3-hydroxycyclohexanone + Acceptor
Not balanced or not checked.
EC numbers: 1.1.99.26 (3-hydroxycyclohexanone dehydrogenase)

The same reaction in each source database:
- MetaCyc 3-HYDROXYCYCLOHEXANONE-DEHYDROGENASE-RXN: 3-hydroxycyclohexanone + an oxidized electron carrier = cyclohexane-1,3-dione + a reduced two electron carrier
